RHEA:13909: urate-ribonucleoside phosphorylase

Enzyme classification: EC 2.4.2.16, urate-ribonucleoside phosphorylase
Equation: urate D-ribonucleoside + phosphate = alpha-D-ribose 1-phosphate + urate
Left side:
- urate D-ribonucleoside [3-(β-D-ribofuranosyl)uric acid]: CHEBI:50547; formula C10H12N4O7, charge 0; SMILES O=c1[nH]c2c(=O)[nH]c(=O)n([C@@H]3O[C@H](CO)[C@@H](O)[C@H]3O)c2[nH]1
- phosphate [hydrogenphosphate]: CHEBI:43474; formula HO4P, charge -2; SMILES O=P([O-])([O-])O
Right side:
- alpha-D-ribose 1-phosphate [α-D-ribose 1-phosphate(2−)]: CHEBI:57720; formula C5H9O8P, charge -2; SMILES O=P([O-])([O-])O[C@H]1O[C@H](CO)[C@@H](O)[C@H]1O
- urate [7,9-dihydro-1H-purine-2,6,8(3H)-trione]: CHEBI:17775; formula C5H4N4O3, charge 0; SMILES O=c1[nH]c(=O)c2[nH]c(=O)[nH]c2[nH]1
Reaction SMILES (left to right): O=C1NC2=C(N1)N([C@@H]1O[C@H](CO)[C@@H](O)[C@H]1O)C(=O)NC2=O.O=P([O-])([O-])O>>O=P([O-])([O-])O[C@H]1O[C@H](CO)[C@@H](O)[C@H]1O.O=C1NC(=O)C2=C(N1)NC(=O)N2
Status: approved, chemically balanced.
Gene Ontology function: GO:0050384 urate-ribonucleotide phosphorylase activity
Cross-references: MetaCyc URATE-RIBONUCLEOTIDE-PHOSPHORYLASE-RXN; KEGG R02646

Literature: PMID:14085385
